Organism: Homo sapiens

Complexes listed under this subunit:
1. [this subunit] x2 [PDB; PDB:7uvj, PDB:6v7m]
2. [this subunit] x2, LILRA6 x2 [PDB; PDB:8grx]
3. PRNP-ApolopoproteinE3 complex: [this subunit], PRNP [Compleat; PMID 16764853]

Subunit: APOE